Post‐translational regulation of major histocompatibility complex (MHC)‐I expression and stability in cancer
Decoding MHC loss: Molecular mechanisms and implications for immune resistance in cancer. Pei Lin, et al. Clin Transl Med. 2025 Jul;15(7). PMC12268796, F5

Post‐translational regulation of major histocompatibility complex (MHC)‐I expression and stability in cancer. (A) In acute myeloid leukaemia (AML), MHC‐I on the cell surface is targeted for ubiquitination by a complex composed of transmembrane proteins SUSD6 and TMEM127, which recruit the E3 ligase WWP2. This leads to MHC‐I polyubiquitination and subsequent recognition by the proteasome for degradation. The resulting reduction in MHC‐I impairs tumour antigen presentation and facilitates immune evasion within the TME. (B) In the immunosuppressive tumour microenvironment (TME), TGF‐βsignalling induces phosphorylation of UHRF1 on serine residues, promoting its translocation from the nucleus to the cytoplasm. Once in the cytoplasm, UHRF1 binds to MHC‐I and contributes to its intracellular retention or degradation, thereby suppressing surface MHC‐I expression and impairing T cell‐mediated tumour recognition. (C) In hepatocellular carcinoma (HCC), FASN upregulation enhances palmitoylation of MHC‐I via the palmitoyltransferase ZDHHC3. This lipid modification increases MHC‐I membrane stability. Inhibitors of FASN, such as Orlistat and TVB‐2640, reduce MHC‐I palmitoylation, suggesting a potential strategy to destabilize surface MHC‐I and modulate immune recognition. (D) The bottom panel illustrates the general process of MHC‐I ubiquitination and degradation. MHC‐I is sequentially conjugated with ubiquitin molecules by E1 (activating), E2 (conjugating), and E3 (ligating) enzymes. Polyubiquitinated MHC‐I is then directed to the proteasome, where it is degraded. This pathway provides a general mechanism by which cancer cells reduce surface MHC‐I expression to escape cytotoxic T cell detection. The images in the figures were created using BioRender (https://www.biorender.com/)

Automatic matches of the figure's words to Homo sapiens gene names (unchecked): SUSD6, TMEM127, WWP2, FASN, UHRF1, PALM, ZDHHC3
